Pathway: L-proline biosynthesis
Organism: Burkholderia lata (strain ATCC 17760 / DSM 23089 / LMG 22485 / NCIMB 9086 / R18194 / 383)

Class: Amino-acid biosynthesis

Sub-pathway: L-glutamate 5-semialdehyde from L-glutamate
Step 1 of 2: Glutamate 5-kinase, gene proB (Bcep18194_A3669), UniProt Q39JU6, EC 2.7.2.11
  L-glutamate + ATP = L-glutamyl 5-phosphate + ADP [RHEA:14877]
  Location: Cytoplasm
  Evidence for the pathway: by sequence model
Step 2 of 2: Gamma-glutamyl phosphate reductase, gene proA (Bcep18194_A3743), UniProt Q39JM2, EC 1.2.1.41
  L-glutamate 5-semialdehyde + phosphate + NADP(+) = L-glutamyl 5-phosphate + NADPH + H(+) [RHEA:19541]
  Location: Cytoplasm
  Evidence for the pathway: by sequence model
